DeoR regulon
Erwinia amylovora ATCC 49946, RegPrecise 3

Biological process: Deoxyribonucleoside utilization
Regulator family: DeoR
Regulator locus tag: EAM_0630
Regulog: DeoR - Enterobacteriales
Regulator type: Transcription factor
Regulation mode: repressor
Size: 5 genes in 2 operons
Method: comparative genomics reconstruction; positions are relative to the first gene's start codon

Regulated operons:
Operon tsx
  Site: TGTGATAAAAATCACA at -215 (score 4.9)
  tsx (EAM_2589): nucleoside-specific channel-forming protein
Operon deoC-deoA-deoB-deoD
  Sites: TGTGATAATTCTAACA at -230 (score 4.9); TGTTATAATCCTCACA at -78 (score 5.7)
  deoC (EAM_0615): deoxyribose-phosphate aldolase
  deoA (EAM_0616): thymidine phosphorylase
  deoB (EAM_0617): phosphopentomutase
  deoD (EAM_0618): purine-nucleoside phosphorylase
